MNXR104579: Beta-galactoside alpha-2,3-sialyltransferase

Reaction: CMP + GD3 = CMP-N-acetyl-beta-neuraminate + Alpha-N-acetylneuraminosyl-(2->3)-beta-D-galactosyl-(1->4)-beta-D-glucosylceramide(1-)
Not balanced or not checked.
Compounds:
- CMP (MNXM1103302; chebi:60377), C9H12N3O8P, charge -2, SMILES NC1=NC(=O)N([C@@H]2O[C@H](COP(=O)([O-])[O-])[C@@H](O)[C@H]2O)C=C1
- GD3 (MNXM730363; biggM:gd3_cho)
- CMP-N-acetyl-beta-neuraminate (MNXM1103953; chebi:57812), C20H29N4O16P, charge -2, SMILES CC(=O)N[C@H]1[C@H]([C@H](O)[C@H](O)CO)O[C@](OP(=O)([O-])OC[C@H]2O[C@@H](N3C=CC(N)=NC3=O)[C@H](O)[C@@H]2O)(C(=O)[O-])C[C@@H]1O
- Alpha-N-acetylneuraminosyl-(2->3)-beta-D-galactosyl-(1->4)-beta-D-glucosylceramide(1-) (MNXM163732; biggM:gm3_cho)

The same reaction in each source database:
- BiGG ST8SIA12_cho (Beta-galactoside alpha-2,3-sialyltransferase): H+ + CMP C9H12N3O8P + GD3 = CMP-N-acetylneuraminate + Alpha-N-acetylneuraminosyl-(2->3)-beta-D-galactosyl-(1->4)-beta-D-glucosylceramide(1-); GM3
